Target: NUDT12
Organism: Homo sapiens
Identifier: Q9BQG2
Protein name: NAD-capped RNA hydrolase NUDT12

Regulation collected from pathway and interaction resources:
1. Binding partners, no direction known: BLMH [HINT, InnateDB, IntAct; PMID 25910212, 33961781, 25416956, 28514442, 31515488]

Intercellular roles and location: intracellular